Data on one enzyme class from the literature (BRENDA) (part 2 of 4)
Reaction: phosphatidylcholine + retinol-[cellular-retinol-binding-protein] = 2-acylglycerophosphocholine + retinyl-ester-[cellular-retinol-binding-protein]

Substrates and products (continued):
- phosphatidylcholine + retinol-(cellular-retinol-binding-protein) -> 2-acylglycerophosphocholine + retinyl ester-(cellular-retinol-binding-protein); Rattus norvegicus, Homo sapiens, Mus musculus, Bos taurus [Saari 1990, Herr 1992, MacDonald 1988b, Matsuura 1993, Matsuura 1997, Zolfaghari 2000, Zolfaghari 2002, Rando 2002]
- phosphatidylcholine + retinol-(cellular-retinol-binding-protein) <=> 2-acylglycerophosphocholine + retinyl ester-(cellular-retinol-binding-protein); Bos taurus [Saari 1990]
- phosphatidylcholine + retinol-[cellular-retinol-binding-protein type II] -> 2-acylglycerophosphocholine + retinyl-ester-[cellular-retinol-binding-protein type II]; Rattus norvegicus [Herr 1992]
- phosphatidylcholine + retinol-[cellular-retinol-binding-protein] -> 2-acylglycerophosphocholine + retinyl-ester-[cellular-retinol-binding-protein]; Rattus norvegicus, Homo sapiens [Herr 1992, MacDonald 1988b, Bok 2003, Zhan 2003]
- phosphatidylcholine + retinol-[cellular-retinol-binding-protein] -> 2-acylglycerophosphocholine + retinyl-ester-[cellular-retinol-binding-protein] (esterification of all-trans-retinol); Homo sapiens [Amann 2012]
- phosphatidylcholine + retinol-[cellular-retinol-binding-protein] -> 2-acylglycerophosphocholine + retinyl-ester-[cellular-retinol-binding-protein] (refolded holo-hRBP from human serum); Mus musculus, Mus musculus C57/BL6J / 129 Sv [Amengual 2012]
- phosphatidylcholine + retinylamine -> 2-acylglycerophosphocholine + fatty acid N-retinylamide (product: product identification); Mus musculus [Golczak 2005]

Metals and ions:
- Ca2+; Mus musculus, Bos taurus [Jin 2007]
- Mg2+; Mus musculus, Bos taurus [Jin 2007]

Activators (+):
- activation and mRNA expression for LRAT is blocked completely in vivo by actinomycin D; Rattus norvegicus [Matsuura 1993, Zolfaghari 2002]
- activation is blocked completely in vivo by cycloheximide; Rattus norvegicus [Matsuura 1993]
- retinoic acid must be continuously present to maintain LRAT gene expression in the ON position; Rattus norvegicus [Zolfaghari 2002]
- the pollutant 2,3,7,8-tetrachlorodibenzo-4-dioxin, i.e. TCDD, induces enzyme expression in the kidney, induction mechanism, the expression of the cellular retinol binding protein I is unaffected, TCDD alters the retinoid metabolism regulation, expression and activity of cytochrome P450 A1 increases retinoic acid levels in kidney and liver, and enhances enzyme expression in the kidney; Rattus norvegicus [Hoegberg 2003]
- cellular retinol-binding protein (CRBP, required for enzyme activity, CRBP-I and CRBP-III each compensate for the absence of the other, specifically in mammary tissue, adipose tissue, muscle, and heart); Mus musculus [Piantedosi 2005]
- cellular retinol-binding protein (i.e. CRALBP, in presence of palmitoyl-CoA and CRALBP, Muller cell membranes synthesize 11-cis-retinyl ester from 11-cis-retinol at a rate which is 20fold higher than that of all-trans-retinyl ester, in absence of CRALBP, 11-cis-retinyl ester synthesis is greatly reduced by 7fold); Gallus gallus [Muniz 2006]
- N-(4-hydroxyphenyl)-retinamide (necessary dose, 0.5 mg); Rattus norvegicus [Matsuura 1997]
- N-(4-hydroxyphenyl)-retinamide (restores normal level of LRAT activity in vitamin A depleted rats); Rattus norvegicus [Matsuura 1997]
- retinoic acid; Mus musculus, Rattus norvegicus [Zolfaghari 2000]
- retinoic acid (minimal dose for significant increase in LRAT activity and mRNA expression: 0.005 mg); Rattus norvegicus [Zolfaghari 2002]
- retinoic acid (optimal dose, 0.020 mg); Rattus norvegicus [Matsuura 1993]
- retinoic acid (restores normal level of liver LRAT activity in vitamin A deficient and depleted rats); Rattus norvegicus [Matsuura 1993]
- retinol; Rattus norvegicus [Matsuura 1997]
- SDS (SDS is necessary for tLRAT extraction from cell lysates. tLRAT enzymatic activity drastically diminishes at SDS concentrations below 0.05% and remains unchanged when SDS concentration is increased from 0.05 to 1%. SDS is very important for tLRAT stability); Homo sapiens [Horchani 2014]
- Vitamin A; Rattus norvegicus [Matsuura 1993, Matsuura 1997]
- Vitamin A (regulates LRAT activity in the liver but not in the small intestine); Rattus norvegicus [Zolfaghari 2000]

Inhibitors (-):
- 1% dimethylsulfoxide does not inhibit LRAT activity; Rattus norvegicus [Herr 1992]
- 1-acyl-lysophosphatidylcholine does not inhibit LRAT up to 0.020 mM; product inhibition by retinyl ester can be ruled out; Bos taurus [Saari 1993]
- inactivated by trivalent arsenicals; Bos taurus [Shi 1993]
- mutant C161S is not significantly inactivated by N-Boc-L-biocytinyl-11-aminoundecan chloromethylketone; Homo sapiens [Mondal 2000]
- no inhibition by progesterone; Bos taurus [Kaschula 2005]
- not inhibitory: retinyl heptanoate; Homo sapiens [Horchani 2014]
- not readily inhibitable by serine-directed chemical reagents; readily inactivated by organomercurials in the micromolar range; Bos taurus [Rando 2002]
- 13-demethyl-13,14-dihydro-all-trans-retinyl trifluoroacetate (competitive with respect to dipalmitoylphosphocholine, uncompetitive with respect to all-trans-retinol; reversible inhibitor); Bos taurus [Shi 1993]
- all-trans-retinyl-alpha-bromoacetate; Bos taurus [Ruiz 1999]
- all-trans-retinyl-alpha-bromoacetate (irreversible inhibition); Bos taurus [Shi 1993]
- all-trans-retinylbromoacetate; Bos taurus [Kaschula 2005]
- Apo-cellular-retinol-binding protein; Rattus norvegicus [Herr 1992]
- apo-CRBP-I (i.e. apo-[cellular retinol-binding protein I], no inhibition by apo-CRBP-III); Mus musculus [Piantedosi 2005]
- fenretinide (used clinically to presumably lower blood retinol-binding protein levels and thus decrease circulating retinol, targets the functional coupling of STRA6 and LRAT to increase cellular vitamin A uptake in peripheral tissues); Mus musculus [Amengual 2012]
- N-Boc-L-biocytinyl-11-aminoundecan chloromethylketone (0.002 mM, 45% inhibition; irreversible inhibitor; time dependent inhibition); Bos taurus [Ruiz 1999]
- N-ethylmaleimide; Rattus norvegicus [MacDonald 1988b]
- N-ethylmaleimide (0.001 mM, complete inhibition of retinol-(cellular-retinol-binding-protein)type II esterification); Homo sapiens [MacDonald 1988b]
- N-ethylmaleimide (0.003 mM, complete inhibition of retinol-(cellular-retinol-binding-protein)type II esterification); Rattus norvegicus [MacDonald 1988a]
- p-chloromercuribenzoic acid (0.005 mM, complete inhibition of retinol-(cellular-retinol-binding-protein)type II esterification); Rattus norvegicus [MacDonald 1988a]
- palmitoyl-CoA; Bos taurus [Kaschula 2005]
- phenylmethylsulfonyl fluoride; Rattus norvegicus [MacDonald 1988b]
- phenylmethylsulfonyl fluoride (1 mM, 90% inhibition of retinol-(cellular-retinol-binding-protein)type II esterification); Rattus norvegicus [MacDonald 1988a]
- phenylmethylsulfonyl fluoride (2 mM, 90% inhibition of retinol-(cellular-retinol-binding-protein)type II esterification); Homo sapiens [MacDonald 1988b]
- retinyl bromoacetate (78% reduction of enzyme activity); Homo sapiens [Trevino 2005]
- retinylamine; Bos taurus, Mus musculus [Golczak 2005]

KM:
- kinetics; Bos taurus, Gallus gallus [Kaschula 2005, Muniz 2006]
- kinetics of truncated tLRAT; Homo sapiens [Bussieres 2011]
- steady-state kinetic analysis using purified truncated mutant tLRAT; Homo sapiens [Ruiz 2010]
- steady-state kinetics; Homo sapiens [Bok 2003]
- the water-soluble phospholipid:retinol molar ratio is very critical in the assay. It should be equal to at least 12.5:1 to allow proper solubilization of retinol by water-soluble phospholipid. A water-soluble phospholipid:tLRAT molar ratio of 4200000:1 should not be exceeded, otherwise a large decrease in activity occurs; Homo sapiens [Horchani 2014]
- 0.0001 mM for all-trans-retinol (with dipalmitoylphosphatidylcholine, H46Q mutant); Homo sapiens [Mondal 2001]
- 0.000167 mM for all-trans-retinol (H126Q mutant); Homo sapiens [Mondal 2001]
- 0.0002 mM for retinol-[cellular-retinol-binding-protein] (intestinal LRAT, reaction with phosphatidylcholine); Rattus norvegicus [Herr 1992]
- 0.00024 mM for all-trans-retinol; Homo sapiens [Bok 2003]
- 0.00024 mM for all-trans-retinol-[cellular-retinol-binding-protein] (pH and temperature not specified in the publication); Homo sapiens [Ruiz 2010]
- 0.00024 mM for retinol-(cellular-retinol-binding protein) type II (intestinal LRAT, reaction with phosphatidylcholine); Rattus norvegicus [Herr 1992]
- 0.000243 mM for all-trans-retinol (reaction with dipalmitoylphosphatidylcholine); Bos taurus [Shi 1993]
- 0.00032 mM for retinol-[cellular-retinol-binding-proteintype II] (liver LRAT, reaction with phosphatidylcholine); Rattus norvegicus [Herr 1992]
- 0.00033 mM for all-trans-retinol-[cellular retinol-binding protein] (pH 7.5, 37°C, retinal pigment epithelium microsomes); Bos taurus [Kaschula 2005]
- 0.00034 mM for all-trans-retinol (with dipalmitoylphosphatidylcholine, C182A mutant); Homo sapiens [Mondal 2000]
- 0.00036 mM for all-trans-retinol (with dipalmitoylphosphatidylcholine, cloned enzyme, expressed in HEK-293T cells); Homo sapiens [Mondal 2001]
- 0.00044 mM for retinol (liver LRAT, reaction with phosphatidylcholine); Rattus norvegicus [Herr 1992]
- 0.00046 mM for all-trans-retinol (with dipalmitoylphosphatidylcholine, chemically dimerized enzyme); Bos taurus [Jahng 2002]
- 0.00047 mM for all-trans-retinol (with dipalmitoylphosphatidylcholine, C161S mutant); Homo sapiens [Mondal 2000]
- 0.0005 mM for retinol-(cellular-retinol-binding-protein) (reaction with phosphatidylcholine); Homo sapiens [MacDonald 1988b]
- 0.00051 mM for all-trans-retinol (with dipalmitoylphosphatidylcholine, C208A mutant); Homo sapiens [Mondal 2000]
- 0.00052 mM for all-trans-retinol (with dipalmitoylphosphatidylcholine); Bos taurus [Jahng 2002]
- 0.00063 mM for retinol (intestinal LRAT, reaction with phosphatidylcholine); Rattus norvegicus [Herr 1992]
- 0.00078 mM for retinol-[cellular-retinol-binding-protein] (liver LRAT, reaction with phosphatidylcholine); Rattus norvegicus [Herr 1992]
- 0.00082 mM for all-trans-retinol (with dipalmitoylphosphatidylcholine, C168S mutant); Homo sapiens [Mondal 2000]
- 0.00094 mM for all-trans-retinol (with dipalmitoylphosphatidylcholine, cloned enzyme, expressed in HEK-296T cells); Homo sapiens [Mondal 2000]
- 0.001 mM for retinol-[cellular-retinol-binding-protein] (liver LRAT, reaction with phosphatidylcholine); Rattus norvegicus [MacDonald 1988b]
- 0.00108 mM for all-trans-retinol (with dipalmitoylphosphatidylcholine, H60Q mutant); Homo sapiens [Mondal 2001]
- 0.00138 mM for dipalmitoylphosphatidylcholine (reaction with all-trans-retinol); Bos taurus [Shi 1993]
- 0.002 mM for all-trans-retinol; Bos taurus [Saari 1990]
- 0.0023 mM for 11-cis-retinol-[cellular retinol-binding protein] (pH 7.5, 37°C, retinal pigment epithelium microsomes); Bos taurus [Kaschula 2005]
- 0.0024 mM for all-trans-retinol (with dipalmitoylphosphatidylcholine, H72Q mutant); Homo sapiens [Mondal 2001]
- 0.0042 mM for all-trans-retinol (reaction with phosphatidylcholine); Bos taurus [Saari 1993]
- 0.006 mM for 11-cis-retinol (reaction with phosphatidylcholine); Bos taurus [Saari 1993]
- 0.0095 mM for all-trans-retinol; Homo sapiens [Trevino 2005]
- 0.0113 mM for 11-cis-retinol-[cellular retinol-binding protein] (pH 8.0, 22°C); Gallus gallus [Muniz 2006]
- 0.0288 mM for all-trans-retinol-[cellular retinol-binding protein] (pH 8.0, 22°C); Gallus gallus [Muniz 2006]
- 0.055 mM for all-trans-retinol (pH not specified in the publication, 20°C); Homo sapiens [Horchani 2014]

kcat:
- 40.4 s-1 for all-trans-retinol (pH not specified in the publication, 20°C); Homo sapiens [Horchani 2014]

kcat/KM:
- 730 mM-1 s-1 for all-trans-retinol (pH not specified in the publication, 20°C); Homo sapiens [Horchani 2014]

Specific activity:
- activity of recombinant mutant enzymes and recombinant truncated wild-type, overview; Homo sapiens [Xue 2004]
- retinoid levels in tissues of wild-type and enzyme-deficient mice, overview; Mus musculus [O'Byrne 2005]
- 0.0000001 µmol/min/mg (nonparenchymal cell fraction LRAT activity and hepatocyte cell fraction LRAT activity for vitamin A-deficient rats); Rattus norvegicus [Matsuura 1997]
- 0.0000012 µmol/min/mg (hepatocyte cell fraction LRAT activity for vitamin A-deficient rats treated with retinoic acid); Rattus norvegicus [Matsuura 1997]
- 0.000003 µmol/min/mg (hepatocyte fraction LRAT activity of vitamin A-sufficient rats); Rattus norvegicus [Matsuura 1997]
- 0.0000054 µmol/min/mg (hepatocyte cell fraction LRAT activity for vitamin A-deficient rats treated with N-(4-hydroxyphenyl)-retinamide); Rattus norvegicus [Matsuura 1997]
- 0.0000132 µmol/min/mg (nonparenchymal cell fraction LRAT activity for vitamin A-deficient rats treated with retinoic acid); Rattus norvegicus [Matsuura 1997]
- 0.00003 µmol/min/mg (intestinal LRAT); Rattus norvegicus [Saari 1990]
- 0.0000309 µmol/min/mg (nonparenchymal cell fraction LRAT activity for vitamin A-sufficient rats); Rattus norvegicus [Matsuura 1997]
- 0.000036 µmol/min/mg (vitamin A-deficient rats treated orally with retinyl palmitate); Rattus norvegicus [Matsuura 1993]
- 0.0000401 µmol/min/mg (vitamin A-deficient rats treated intraperitoneally with retinoic acid); Rattus norvegicus [Matsuura 1993]
- 0.0000415 µmol/min/mg (vitamin A-deficient rats treated intraperitoneally with retinol); Rattus norvegicus [Matsuura 1993]
- 0.0000434 µmol/min/mg (vitamin A-deficient rats treated orally with retinoic acid); Rattus norvegicus [Matsuura 1993]
- 0.0000553 µmol/min/mg (nonparenchymal cell fraction LRAT activity for vitamin A-deficient rats treated with N-(4-hydroxyphenyl)-retinamide); Rattus norvegicus [Matsuura 1997]
- 0.00006 µmol/min/mg (mammary gland LRAT); Rattus norvegicus [Saari 1990]
- 0.000094 µmol/min/mg (testis LRAT); Rattus norvegicus [Saari 1990]
- 0.000145 µmol/min/mg (liver LRAT); Rattus norvegicus [Saari 1990]
- 0.0021 µmol/min/mg (liver LRAT activity in vitamin A-deficient rats); Rattus norvegicus [Matsuura 1993]
- 0.1 µmol/min/mg (retinal pigment epithelial LRAT); Bos taurus [Saari 1989]
- 0.166 µmol/min/mg (11-cis-retinyl ester synthesis in presence of cellular retinol-binding protein); Gallus gallus [Muniz 2006]

Function:
- malignant melanoma cells are able to esterify all-trans retinol and subsequently isomerize all-trans retinyl esters into 11-cis retinol, whereas their benign counterpart melanocytes are not able to catalyze these reactions; Homo sapiens [Amann 2012]
- the catalytic triad includes histidine 60, tyrosine 154 and cysteine 161 in the LRAT structure; Homo sapiens [Bussieres 2011]
- evolution (based on its secondary structure LRAT belongs to a superfamily of enzymes generically referred as NIpC/P60. Within this superfamily, a multiple sequence alignment of LRAT and LRAT-like family members shows that they share three conserved amino acid residues; cysteine, histidine and a polar residue that is thought to complete a catalytic triad similar to the papain-like thiol peptidases); Mus musculus, Homo sapiens [Ruiz 2010]
- malfunction (a truncated form of LRAT as well as its S175R mutant lead to retinis pigmentosa, a severe form of retinal dystrophy); Homo sapiens [Bussieres 2011]
- malfunction (generation of an animal model in which the lrat gene is disrupted by homologous recombination gives Lrat-/- mice, which show slow degeneration of their retinas, essentially a shortening of rod outer segments and highly attenuated electroretinograms); Mus musculus [Ruiz 2010]
- malfunction (homozygous mutation S175R occurs in two patients diagnosed with severe early-onset retinal degeneration); Homo sapiens [Ruiz 2010]
- malfunction (vitamin A uptake from recombinant holo-retinol-binding protein exhibited by wild-type mice is impaired in Lrat-deficient mice. Lrat-/- mice show elevated cellular vitamin A-binding protein 1, CRBP1, protein in the liver, lung, and adipose tissue as compared with wild type control animals); Mus musculus [Amengual 2012]
- metabolism (the key step of vitamin A metabolism is the esterification of all-trans retinol, catalyzed by lecithin/retinol acyltransferase, LRAT. Vitamin A metabolism in benign and malignant melanocytic skin cells with regard to expression, functional activity of LRAT, RPE65, and cRBP2 and their regulation, overview); Homo sapiens [Amann 2012]
- physiological function (activities of LRAT and RPE65 may be important for removal of all-trans retinal which is the substrate for retinoic acid production in skin cells. Decreasing cellular amount of retinoic acid and its precursor molecules might result in a change of gene regulation); Homo sapiens [Amann 2012]
- physiological function (cellular retinol-binding protein CRBP I effectively conveys retinol to the LRAT, thereby circumventing the low enzymatic activity of LRAT in polar bear livers); Ursus maritimus [Mezaki 2018]
- physiological function (downregulation of LRAT expression in rat hepatic stellate cells is required for mobilization of retinyl ester in liver injury for tissue repair and wound healing, interleukin-1 is a potent suppressor of LRAT with a hierarchy role in the transcriptional regulation, interleukin-1 does not regulate the stability of LRAT protein. Interleukin-1 is a key mediator to down-regulate LRAT in liver injury); Rattus norvegicus [Kida 2011]
- physiological function (function of LRAT is to catalyze a trans-esterification reaction that occurs between the sn-1 position of lecithin molecules in the lipid bilayer of the smooth endoplasmic reticulum and all-trans-retinol in the formation of all-trans-retinyl esters. Functional role of LRAT in the visual cycle); Mus musculus, Homo sapiens [Ruiz 2010]
- physiological function (lecithin:retinol acyltransferase is critical for cellular uptake of vitamin A from serum retinol-binding protein, which depends on functional coupling of STRA6 with intracellular lecithin:retinol acyltransferase. Vitamin A uptake is regulated by all-trans-retinoic acid in nonocular tissues of mice. When in excess, vitamin A is rapidly taken up and converted to its inert ester form in peripheral tissues, such as lung, whereas in vitamin A deficiency, ocular retinoid uptake is favored); Mus musculus [Amengual 2012]
- physiological function (lecithin:retinol acyltransferase, LRAT, is a membrane-bound protein that plays an essential function in the visual cycle. It catalyzes the esterification of retinol into retinyl esters in the retinal pigment epithelium as well as in other tissues including testis, liver, and intestine); Homo sapiens [Bussieres 2012]
- physiological function (quiescent LRAT knockout hepatic stellate cells retain the capacity to synthesize retinyl esters and to store neutral lipids in lipid droplets ex vivo. The median lipid droplet size in LRAT knockout hepatic stellate cells (1080 nm) is significantly smaller than in wild-type stellate cells (1618 nm). Upon prolonged (24h) incubation, the amounts of small (less than 700 nm) lipid droplets strongly increases both in wild type and in LRAT knockout hepatic stellate cells); Homo sapiens, Mus musculus [Ajat 2017]
- physiological function (relationship between LRAT and Crbp1 during retinyl ester biosynthesis in which mitochondria associated membranes-associated Crpb1 and LRAT colocalize, and both surround the growing retinyl ester-containing lipid droplet. The N-terminus of LRAT, especially K36 and R38, is essential to colocalization with the lipid droplet); Homo sapiens [Jiang 2012]
- physiological function retinoid isomerohydrolase RPE65 palmitoylation level is highly regulated by lecithin:retinol acyltransferase (LRAT) enzyme. In the presence of LRAT substrate all-trans retinol, there is a significant decrease in the level of palmitoylation of RPE65; Bos taurus [Uppal 2019]

Expression:
- expression of LRAT and RPE65 can be modulated by retinoids; Homo sapiens [Amann 2012]
- down-regulated (interleukin-1 can potently downregulate mRNA and protein levels of LRAT and act as injury signal resulting in mobilization of retinyl esters in primary rat hepatic stellate cells. Secreted factors from Kupffer cells are able to suppress LRAT expression in hepatic stellate cells, which is neutralized by interleukin-1 receptor antagonist. The regulation is likely at transcriptional level. Interleukin-1 fails to downregulate recombinant LRAT protein expressed in the cells by adenovirus, while transcription of endogenous LRAT is promptly decreased. Interleukin-1 is a key mediator to down-regulate LRAT in liver injury); Rattus norvegicus [Kida 2011]

Localisation:
- subcellular localization study, overview; Homo sapiens [Jiang 2012]
- endoplasmic reticulum (before initiation of retinyl ester biosynthesis, LRAT distributes throughout the endoplasmic reticulum, and Crpb1 localizes with mitochondria associated membranes, surrounded by LRAT. Upon initiating retinyl ester biosynthesis in cells, Crpb1 remains with MAM, and both Crbp1 and MAM re-localize with LRAT. LRAT formed rings around the growing lipid droplets); Homo sapiens [Jiang 2012]
- endoplasmic reticulum membrane (LRAT is localized to the membrane of the LRAT is localized to the membrane of the endoplasmic reticulum. Single membrane-spanning protein with an N-terminal domain that faces the cytoplasm); Mus musculus [Moise 2007]
- endoplasmic reticulum membrane (LRATis a single membrane-spanning protein with an N-terminal domain that faces the cytoplasm, C-terminal luminal orientation, membrane topology, overview); Mus musculus [Moise 2007]
- lipid droplet (upon initiating retinyl ester biosynthesis in cells, Crpb1 remains with MAM, and both Crbp1 and MAM re-localize with LRAT. LRAT formed rings around the growing lipid droplets. LRAT-containing rings colocalize with the lipid-droplet surface proteins, desnutrin/adipose triglyceride lipase and perilipin 2. Colocalization with lipid droplets requires the 38 N-terminal amino acid residues of LRAT, and specifically K36 and R38. Formation of rings around the growing lipid droplets does not require functional microtubules); Homo sapiens [Jiang 2012]
- membrane; Homo sapiens, Bos taurus, Gallus gallus [Trevino 2005, Kaschula 2005, Muniz 2006]
- membrane (boound); Mus musculus, Homo sapiens [Ruiz 2010]
- membrane (bound, membrane topology model of LRAT using I-TASSER, membrane interaction probes of LRAT and truncated LRAT with phospholipid monolayers, circular dichroism, overview); Homo sapiens [Bussieres 2012]
- membrane (integral); Homo sapiens [Bok 2003]
- membrane (membrane-associated protein); Escherichia coli BL21 [Bussieres 2008]
- microsome; Rattus norvegicus, Bos taurus, Homo sapiens, Mus musculus, Ursus maritimus [Saari 1990, Saari 1989, MacDonald 1988b, Rando 2002, Kaschula 2005, O'Byrne 2005, Mezaki 2018]
- smooth endoplasmic reticulum; Homo sapiens [Bok 2003]

Source tissue:
- LRAT is expressed in multiple tissues; Mus musculus, Homo sapiens [Ruiz 2010]
- determination of retinoid levels in liver, blood, and lung of wild-type and knockout mutant mice; Mus musculus [Batten 2004]
- expression of multiple mRNAs in a tissue-specific manner; Homo sapiens [Zolfaghari 2004]
- renal tissue expression pattern, expression is higher in renal tumor than in normal tissue; Homo sapiens [Zhan 2003]
- adipose tissue; Mus musculus [Piantedosi 2005, O'Byrne 2005]
- adrenal gland (mRNA expression); Rattus norvegicus [Zolfaghari 2000]
- ARPE-19 cell; Homo sapiens [Trevino 2005]
- Bowman's capsule (in the glomeruli of normal, neoplastic kidney sections); Homo sapiens [Zhan 2003]
- brain (mRNA expression in adult stage); Homo sapiens [Ruiz 2000]
- breast; Homo sapiens [Sheren-Manoff 2006]
- breast adenocarcinoma cell (breast carcinoma cells have lower LRAT activity); Homo sapiens [Guo 2002]
- breast cancer cell (neoplastic and adjacent, non-neoplastic glandular breast tissue specimens from human patients, expression analysis, reduced enzyme expression, LRAT protein progressively decreases with a reduction in the degree of tumor differentiation in invasive breast carcinomas, overview); Homo sapiens [Sheren-Manoff 2006]
- carcinoma cell (skin, these cells have lower LRAT activity); Homo sapiens [Guo 2002]
- embryo (LRAT acts together with Cyp26A1, one of the enzymes that catalyze the degradation of retinoic acid, and possibly with STRA6, the cell surface receptor for retinol-retinol-binding protein, in maintaining adequate levels of retinoids in embryonic and extraembryonic tissues); Mus musculus [Kim 2008]
- epithelium (of renal tubules); Homo sapiens [Zhan 2003]
- epithelium (retinal, pigmented); Homo sapiens, Mus musculus [Zolfaghari 2004, Batten 2004]
- eye; Homo sapiens, Bos taurus, Mus musculus [Jahng 2003, Kaschula 2005, Golczak 2005, Jin 2007, Sweeney 2007, Ruiz 2010, Amengual 2012, Bussieres 2012, Uppal 2019]
- eye (expression in lens and lens epithelium and fibers from embryo to adulthood); Mus musculus [Prukova 2015]
- HaCaT cell; Homo sapiens [Amann 2012]
- heart; Mus musculus [Piantedosi 2005]
- hepatic stellate cell; Rattus norvegicus [Kida 2011]
- intestinal mucosa; Rattus norvegicus [Saari 1990, MacDonald 1988a]
- intestine; Rattus norvegicus, Homo sapiens [Herr 1992, Matsuura 1993, Zolfaghari 2000, Bussieres 2012]
- keratinocyte; Homo sapiens [Amann 2012]
- kidney; Rattus norvegicus, Homo sapiens, Mus musculus [Hoegberg 2003, Zhan 2003, O'Byrne 2005]
- kidney tumor cell; Homo sapiens [Zhan 2003]
- liver; Rattus norvegicus, Homo sapiens, Mus musculus [Saari 1990, Herr 1992, MacDonald 1988b, Zolfaghari 2000, Zolfaghari 2002, Bok 2003, Hoegberg 2003, Zolfaghari 2004, Batten 2004, O'Byrne 2005, Golczak 2005, Sweeney 2007, Bussieres 2012, Kida 2011, Ajat 2017]
- liver (LRAT and cellular retinol-binding protein CRBP I are well colocalized within the liver lobules of polar bears); Ursus maritimus [Mezaki 2018]
- liver (mRNA expression in adult and fetal stage); Homo sapiens [Ruiz 1999, Ruiz 2000]
- liver (nonparenchymal cells LRAT activity is approximately 10 fold greater than the hepatocyte LRAT activity from both vitamin A-sufficient and retinoid acid treated vitamin A-depleted rats); Rattus norvegicus [Matsuura 1997]
- liver (the enzyme is distributed in both hepatic stellate cells and endothelial cells of normal rodent and human liver); Mus musculus, Homo sapiens [Nagatsuma 2009]
- liver (undetectable in vitamin A depleted rats); Rattus norvegicus [Matsuura 1993, Zolfaghari 2000]
- lung; Mus musculus [O'Byrne 2005]
- lung (mRNA expression); Rattus norvegicus [Zolfaghari 2000]
- LX-2 cell; Homo sapiens [Ajat 2017]
- Ma-Mel-04 cell; Homo sapiens [Amann 2012]
- Ma-Mel-11 cell; Homo sapiens [Amann 2012]
- Ma-Mel-12 cell; Homo sapiens [Amann 2012]
- mammary gland; Rattus norvegicus, Mus musculus [Saari 1990, Piantedosi 2005]
- melanocyte (epidermal); Homo sapiens [Amann 2012]
- melanoma cell (diverse cell lines); Homo sapiens [Amann 2012]
- MeWo cell; Homo sapiens [Amann 2012]

Enzyme: EC 2.3.1.135: phosphatidylcholine-retinol O-acyltransferase.

References:
[Saari 1990] Saari, J.C.; Bredberg, D.L. Acyl-CoA:retinol acyltransferase and lecithin:retinol acyltransferase activities of bovine retinal pigment epithelial microsomes (1990), Methods Enzymol., 190, 156-163.
[Saari 1989] Saari, J.C.; Bredberg, D.L. Lecithin:retinol acyltransferase in retinal pigment epithelial microsomes (1989), J. Biol. Chem., 264, 8636-8640.
[MacDonald 1988a] MacDonald, P.N.; Ong, D.E. Evidence for a lecithin-retinol acyltransferase activity in the rat small intestine (1988), J. Biol. Chem., 263, 12478-12482.
[Shi 1993] Shi, Y.Q.; Hubacek, I.; Rando, R.R. Kinetic mechanism of lecithin retinol acyl transferase (1993), Biochemistry, 32, 1257-1263.
[Herr 1992] Herr, F.M.; Ong, D.E. Differential interaction of lecithin-retinol acyltransferase with cellular retinol binding proteins (1992), Biochemistry, 31, 6748-6755.
[MacDonald 1988b] MacDonald, P.N.; Ong, D.E. A lecithin:retinol acyltransferase activity in human and rat liver (1988), Biochem. Biophys. Res. Commun., 156, 157-163.
[Matsuura 1993] Matsuura, T.; Ross, A.C. Regulation of hepatic lecithin:retinol acyltransferase activity by retinoic acid (1993), Arch. Biochem. Biophys., 301, 221-227.
[Saari 1993] Saari, J.C.; Bredberg, D.L.; Farrell, D.F. Retinol esterification in bovine retinal pigment epithelium: reversibility of lecithin:retinol acyltransferase (1993), Biochem. J., 291, 697-700.
[Matsuura 1997] Matsuura, T.; Gad, M.Z.; Harrison, E.H.; Ross, A.C. Lecithin:retinol acyltransferase and retinyl ester hydrolase activities are differentially regulated by retinoids and have distinct distributions between hepatocyte and nonparenchymal cell fractions of rat liver (1997), J. Nutr., 127, 218-224.
[Ruiz 1999] Ruiz, A.; Winston, A.; Lim, Y.H.; Gilbert, B.A.; Rando, R.R.; Bok, D. Molecular and biochemical characterization of lecithin retinol acyltransferase (1999), J. Biol. Chem., 274, 3834-3841.
[Mondal 2000] Mondal, M.S.; Ruiz, A.; Bok, D.; Rando, R.R. Lecithin retinol acyltransferase contains cysteine residues essential for catalysis (2000), Biochemistry, 39, 5215-5220.
[Zolfaghari 2000] Zolfaghari, R.; Ross, A.C. Lecithin:retinol acyltransferase from mouse and rat liver: cDNA cloning and liver-specific regulation by dietary vitamin A and retinoic acid (2000), J. Lipid Res., 41, 2024-2034.
[Ruiz 2000] Ruiz, A.; Bok, D. Molecular characterization of lecithin-retinol acyltransferase (2000), Methods Enzymol., 316, 400-413.
[Mondal 2001] Mondal, M.S.; Ruiz, A.; Hu, J.; Bok, D.; Rando, R.R. Two histidine residues are essential for catalysis by lecithin retinol acyl transferase (2001), FEBS Lett., 489, 14-18.
[Guo 2002] Guo, X.; Knudsen, B.S.; Peehl, D.M.; Ruiz, A.; Bok, D.; Rando, R.R.; Rhim, J.S.; Nanus, D.M.; Gudas, L.J. Retinol metabolism and lecithin:retinol acyltransferase levels are reduced in cultured human prostate cancer cells and tissue specimens (2002), Cancer Res., 62, 1654-1661.
[Jahng 2002] Jahng, W.J.; Cheung, E.; Rando, R.R. Lecithin retinol acyltransferase forms functional homodimers (2002), Biochemistry, 41, 6311-6319.
[Zolfaghari 2002] Zolfaghari, R.; Wang, Y.; Chen, Q.; Sancher, A.; Ross, A.C. Cloning and molecular expression analysis of large and small lecithin:retinol acyltransferase mRNAs in the liver and other tissues of adult rats (2002), Biochem. J., 368, 621-631.
[Rando 2002] Rando, R.R. Membrane-bound lecithin-retinol acyltransferase (2002), Biochem. Biophys. Res. Commun., 292, 1243-1250.
[Jahng 2003] Jahng, W.J.; Xue, L.; Rando, R.R. Lecithin retinol acyltransferase is a founder member of a novel family of enzymes (2003), Biochemistry, 42, 12805-12812.
[Bok 2003] Bok, D.; Ruiz, A.; Yaron, O.; Jahng, W.J.; Ray, A.; Xue, L.; Rando, R.R. Purification and characterization of a transmembrane domain-deleted form of lecithin retinol acyltransferase (2003), Biochemistry, 42, 6090-6098.
[Xue 2004] Xue, L.; Rando, R.R. Roles of cysteine 161 and tyrosine 154 in the lecithin-retinol acyltransferase mechanism (2004), Biochemistry, 43, 6120-6126.
[Hoegberg 2003] Hoegberg, P.; Schmidt, C.K.; Nau, H.; Catharine Ross, A.; Zolfaghari, R.; Fletcher, N.; Trossvik, C.; Nilsson, C.B.; Hakansson, H. 2,3,7,8-Tetrachlorodibenzo-p-dioxin induces lecithin: retinol acyltransferase transcription in the rat kidney (2003), Chem. Biol. Interact., 145, 1-16.
[Zhan 2003] Zhan, H.C.; Gudas, L.J.; Bok, D.; Rando, R.; Nanus, D.M.; Tickoo, S.K. Differential expression of the enzyme that esterifies retinol, lecithin:retinol acyltransferase, in subtypes of human renal cancer and normal kidney (2003), Clin. Cancer Res., 9, 4897-4905.
[Trevino 2005] Trevino, S.G.; Schuschereba, S.T.; Bowman, P.D.; Tsin, A. Lecithin:retinol acyltransferase in ARPE-19 (2005), Exp. Eye Res., 80, 897-900.
[Kaschula 2005] Kaschula, C.H.; Jin, M.H.; Desmond-Smith, N.S.; Travis, G.H. Acyl CoA:retinol acyltransferase (ARAT) activity is present in bovine retinal pigment epithelium (2005), Exp. Eye Res., 82, 111-121.
[Zolfaghari 2004] Zolfaghari, R.; Ross, A.C. Cloning, gene organization and identification of an alternative splicing process in lecithin:retinol acyltransferase cDNA from human liver (2004), Gene, 341, 181-188.
[Batten 2004] Batten, M.L.; Imanishi, Y.; Maeda, T.; Tu, D.C.; Moise, A.R.; Bronson, D.; Possin, D.; Van Gelder, R.N.; Baehr, W.; Palczewski, K. Lecithin-retinol acyltransferase is essential for accumulation of all-trans-retinyl esters in the eye and in the liver (2004), J. Biol. Chem., 279, 10422-10432.
[Muniz 2006] Muniz, A.; Villazana-Espinoza, E.T.; Thackeray, B.; Tsin, A.T. 11-cis-Acyl-CoA:retinol O-acyltransferase activity in the primary culture of chicken Muller cells (2006), Biochemistry, 45, 12265-12273.
[Sheren-Manoff 2006] Sheren-Manoff, M.; Shin, S.J.; Su, D.; Bok, D.; Rando, R.R.; Gudas, L.J. Reduced lecithin:retinol acyltransferase expression in human breast cancer (2006), Int. J. Oncol., 29, 1193-1199.
[Piantedosi 2005] Piantedosi, R.; Ghyselinck, N.; Blaner, W.S.; Vogel, S. Cellular retinol-binding protein type III is needed for retinoid incorporation into milk (2005), J. Biol. Chem., 280, 24286-24292.
[O'Byrne 2005] O'Byrne, S.M.; Wongsiriroj, N.; Libien, J.; Vogel, S.; Goldberg, I.J.; Baehr, W.; Palczewski, K.; Blaner, W.S. Retinoid absorption and storage is impaired in mice lacking lecithin:retinol acyltransferase (LRAT) (2005), J. Biol. Chem., 280, 35647-35657.
[Golczak 2005] Golczak, M.; Imanishi, Y.; Kuksa, V.; Maeda, T.; Kubota, R.; Palczewski, K. Lecithin:retinol acyltransferase is responsible for amidation of retinylamine, a potent inhibitor of the retinoid cycle (2005), J. Biol. Chem., 280, 42263-42273.
[Moise 2007] Moise, A.R.; Golczak, M.; Imanishi, Y.; Palczewski, K. Topology and membrane association of lecithin: retinol acyltransferase (2007), J. Biol. Chem., 282, 2081-2090.
[Jin 2007] Jin, M.; Yuan, Q.; Li, S.; Travis, G.H. Role of LRAT on the retinoid isomerase activity and membrane association of Rpe65 (2007), J. Biol. Chem., 282, 20915-20924.
[Sweeney 2007] Sweeney, M.O.; McGee, T.L.; Berson, E.L.; Dryja, T.P. Low prevalence of lecithin retinol acyltransferase mutations in patients with Leber congenital amaurosis and autosomal recessive retinitis pigmentosa (2007), Mol. Vis., 13, 588-593.
[Bussieres 2008] Bussieres, S.; Buffeteau, T.; Desbat, B.; Breton, R.; Salesse, C. Secondary structure of a truncated form of lecithin retinol acyltransferase in solution and evidence for its binding and hydrolytic action in monolayers (2008), Biochim. Biophys. Acta, 1778, 1324-1334.
[Kim 2008] Kim, Y.K.; Wassef, L.; Hamberger, L.; Piantedosi, R.; Palczewski, K.; Blaner, W.S.; Quadro, L. Retinyl ester formation by lecithin: retinol acyltransferase is a key regulator of retinoid homeostasis in mouse embryogenesis (2008), J. Biol. Chem., 283, 5611-5621.
[Nagatsuma 2009] Nagatsuma, K.; Hayashi, Y.; Hano, H.; Sagara, H.; Murakami, K.; Saito, M.; Masaki, T.; Lu, T.; Tanaka, M.; Enzan, H.; Aizawa, Y.; Tajiri, H.; Matsuura, T. Lecithin: retinol acyltransferase protein is distributed in both hepatic stellate cells and endothelial cells of normal rodent and human liver (2009), Liver Int., 29, 47-54.
[Amann 2012] Amann, P.M.; Luo, C.; Owen, R.W.; Hofmann, C.; Freudenberger, M.; Schadendorf, D.; Eichmueller, S.B.; Bazhin, A.V. Vitamin A metabolism in benign and malignant melanocytic skin cells: importance of lecithin/retinol acyltransferase and RPE65 (2012), J. Cell. Physiol., 227, 718-728.
[Jiang 2012] Jiang, W.; Napoli, J.L. Reorganization of cellular retinol-binding protein type 1 and lecithin:retinol acyltransferase during retinyl ester biosynthesis (2012), Biochim. Biophys. Acta, 1820, 859-869.
[Ruiz 2010] Ruiz, A.; Bok, D. Focus on molecules: lecithin retinol acyltransferase (2010), Exp. Eye Res., 90, 186-187.
[Bussieres 2011] Bussieres, S.; Cantin, L.; Salesse, C. Lecithin retinol acyltransferase and its S175R mutant have a similar secondary structure content and maximum insertion pressure but different enzyme activities (2011), Exp. Eye Res., 93, 778-781.
[Amengual 2012] Amengual, J.; Golczak, M.; Palczewski, K.; von Lintig, J. Lecithin:retinol acyltransferase is critical for cellular uptake of vitamin A from serum retinol-binding protein (2012), J. Biol. Chem., 287, 24216-24227.
[Bussieres 2012] Bussieres, S.; Cantin, L.; Desbat, B.; Salesse, C. Binding of a truncated form of lecithin:retinol acyltransferase and its N- and C-terminal peptides to lipid monolayers (2012), Langmuir, 28, 3516-3523.
[Kida 2011] Kida, Y.; Xia, Z.; Zheng, S.; Mordwinkin, N.M.; Louie, S.G.; Zheng, S.G.; Feng, M.; Shi, H.; Duan, Z.; Han, Y.P. Interleukin-1 as an injury signal mobilizes retinyl esters in hepatic stellate cells through down regulation of lecithin retinol acyltransferase (2011), PLoS ONE, 6, e26644.
[Horchani 2014] Horchani, H.; Bussières, S.; Cantin, L.; Lhor, M.; Laliberté-Gemme, J.S.; Breton, R.; Salesse C. Enzymatic activity of lecithin:retinol acyltransferase: a thermostable and highly active enzyme with a likely mode of interfacial activation (2014), Biochim. Biophys. Acta, 1844, 1128-1836.
[Prukova 2015] Prukova, D.; Ileninova, Z.; Antosova, B.; Kasparek, P.; Gregor, M.; Sedlacek, R. Transgenic reporter mice with promoter region of murine LRAT specifically marks lens and meiosis spermatocytes (2015), Physiol. Res., 64, 247-254.
[Ajat 2017] Ajat, M.; Molenaar, M.; Brouwers, J.F.H.M.; Vaandrager, A.B.; Houweling, M.; Helms, J.B. Hepatic stellate cells retain the capacity to synthesize retinyl esters and to store neutral lipids in small lipid droplets in the absence of LRAT (2017), Biochim. Biophys. Acta, 1862, 176-187 .
[Mezaki 2018] Mezaki, Y.; Nagatsuma, K.; Yokoyama, H.; Park, J.; Nakamura, M.; Masaki, T.; Blomhoff, R.; Senoo, H.; Matsuura, T. Biochemical and histochemical analyses of lecithin retinol acyltransferase from polar bear (Ursus maritimus) livers (2018), Polar Biol., 41, 805-815 .
[Uppal 2019] Uppal, S.; Liu, T.; Poliakov, E.; Gentleman, S.; Redmond, T.M. The dual roles of RPE65 S-palmitoylation in membrane association and visual cycle function (2019), Sci. Rep., 9, 5218 .